Compound: Polyacrylic acid
KEGG compound C19501

## Properties
Formula: (C3H4O2)n

## Comment
polymer of Acrylic acid

## Cross-references
CAS: 9003-01-4
PubChem: 124490173
